iCBG21FR (BioModels MODEL2102050001): G cgb01120 (part 1 of 2)
Organism: Corynebacterium glutamicum ATCC 13032
168 reactions and 167 genes.

1. 3-oxoadipyl-CoA thiolase, EC 2.3.1.174, 2.3.1.16
   3-Oxoadipyl-CoA + CoA -> Succinyl-CoA + Acetyl-CoA  (cytosol)
   Genes: lcl_NC_006958_1_prot_WP_003859251_1_2275
   Rhea 19482, 19483; KEGG R00829; MetaNetX MNXR94967

2. Acetyl-CoA C-acetyltransferase, EC 2.3.1.9
   2 Acetyl-CoA <-> CoA + Acetoacetyl-CoA  (cytosol)
   Genes: lcl_NC_006958_1_prot_WP_003859251_1_2275
   Rhea 21036, 21037; KEGG R00238; MetaNetX MNXR95194

3. Acetyl-CoA C-acyltransferase (butanoyl-CoA) (r), EC 2.3.1.16, 2.3.1.9
   Butanoyl-CoA + Acetyl-CoA <-> CoA + 3-Oxohexanoyl-CoA  (cytosol)
   Genes: lcl_NC_006958_1_prot_WP_003859251_1_2275
   Rhea 31111, 31114; KEGG R01177; MetaNetX MNXR95196

4. Acetyl-CoA carboxylase, EC 6.4.1.2
   ATP + Bicarbonate + Acetyl-CoA -> Phosphate + Malonyl-CoA + H+ + ADP  (cytosol)
   Genes: lcl_NC_006958_1_prot_WP_003863615_1_684 or (lcl_NC_006958_1_prot_WP_003863615_1_684 and lcl_NC_006958_1_prot_WP_011013915_1_808)
   Rhea 11310, 11311; KEGG R00742; MetaNetX MNXR95219

5. Citrate synthase, EC 2.3.3.16, 2.3.3.1, 2.3.3.3
   Acetyl-CoA + H2O + Oxaloacetate -> H+ + Citrate + CoA  (cytosol)
   Genes: lcl_NC_006958_1_prot_WP_011013823_1_673 or lcl_NC_006958_1_prot_WP_011013914_1_806
   Rhea 16846, 16845; KEGG R00351; MetaNetX MNXR96920

6. Malate synthase, EC 2.3.3.9
   Acetyl-CoA + Glyoxylate + H2O -> H+ + L-Malate + CoA  (cytosol)
   Genes: lcl_NC_006958_1_prot_WP_011015044_1_2212
   Rhea 18184, 18182; KEGG R00472; MetaNetX MNXR101347

7. (S)-Malate:(acceptor) oxidoreductase, EC 1.1.5.4
   L-Malate + FAD -> Oxaloacetate + FADH2  (cytosol)
   Genes: lcl_NC_006958_1_prot_WP_011014814_1_1899
   Rhea 31294, 31293; KEGG R01257; MetaNetX MNXR97508

8. Malate dehydrogenase, EC 1.1.1.299, 1.1.1.37
   L-Malate + NAD+ <-> NADH + Oxaloacetate + H+  (cytosol)
   Genes: lcl_NC_006958_1_prot_WP_011013798_1_638 or lcl_NC_006958_1_prot_WP_011015079_1_2263
   Rhea 21433, 21432; KEGG R00342; MetaNetX MNXR101439

9. Phosphoenolpyruvate carboxykinase (GTP), EC 4.1.1.32
   GTP + Oxaloacetate -> GDP + Phosphoenolpyruvate + CO2  (cytosol)
   Genes: lcl_NC_006958_1_prot_WP_011015446_1_2735

10. Enolase, EC 4.2.1.11
   D-Glycerate 2-phosphate <-> H2O + Phosphoenolpyruvate  (cytosol)
   Genes: lcl_NC_006958_1_prot_WP_003856756_1_947
   Rhea 10166, 10167; KEGG R00658; MetaNetX MNXR97932

11. D-fructose transport via PEP:Pyr PTS
   Phosphoenolpyruvate [cytosol] + D-Fructose [extracellular space] -> Pyruvate [cytosol] + D-Fructose 1-phosphate [cytosol]
   Genes: lcl_NC_006958_1_prot_WP_011014763_1_1832 or lcl_NC_006958_1_prot_WP_011014766_1_1835 or (lcl_NC_006958_1_prot_WP_011014763_1_1832 and lcl_NC_006958_1_prot_WP_011014766_1_1835)
   MetaNetX MNXR99661

12. 2-aceto-2-hydroxybutanoate synthase, EC 2.2.1.6
   Pyruvate + H+ + 2-Oxobutanoate -> (S)-2-Aceto-2-hydroxybutanoate + CO2  (cytosol)
   Genes: lcl_NC_006958_1_prot_WP_011013388_1_98
   Rhea 27657, 27656; KEGG R08648; MetaNetX MNXR95260

13. Acetolactate synthase, EC 2.2.1.6
   2 Pyruvate + H+ -> CO2 + (S)-2-Acetolactate  (cytosol)
   Genes: lcl_NC_006958_1_prot_WP_006286979_1_1235 or lcl_NC_006958_1_prot_WP_011013388_1_98 or (lcl_NC_006958_1_prot_WP_006286979_1_1235 and lcl_NC_006958_1_prot_WP_011014246_1_1234)
   Rhea 25252, 25250; KEGG R00226; MetaNetX MNXR95271

14. Dihydrodipicolinate synthase
   Pyruvate + L-Aspartate 4-semialdehyde -> H+ + 2,3-Dihydrodipicolinate + 2 H2O  (cytosol)
   Genes: lcl_NC_006958_1_prot_WP_011014792_1_1869 or lcl_NC_006958_1_prot_WP_011015276_1_2524
   Rhea 14845, 14846; MetaNetX MNXR125801

15. Dihydrodipicolinate reductase (NADPH), EC 1.3.1.26
   H+ + 2,3-Dihydrodipicolinate + NADPH -> 2,3,4,5-Tetrahydrodipicolinate + NADP+  (cytosol)
   Genes: lcl_NC_006958_1_prot_WP_011014794_1_1871
   MetaNetX MNXR134418

16. Tetrahydrodipicolinate succinylase, EC 2.3.1.117
   2,3,4,5-Tetrahydrodipicolinate + H2O + Succinyl-CoA -> N-Succinyl-2-L-amino-6-oxoheptanedioate + CoA  (cytosol)
   Genes: lcl_NC_006958_1_prot_WP_003863790_1_1073
   Rhea 17326, 17325; KEGG R04365; MetaNetX MNXR104806

17. Succinyldiaminopimelate transaminase, EC 2.6.1.17
   N-Succinyl-LL-2,6-diaminoheptanedioate + 2-Oxoglutarate <-> L-Glutamate + N-Succinyl-2-L-amino-6-oxoheptanedioate  (cytosol)
   Genes: lcl_NC_006958_1_prot_WP_011013907_1_791 or lcl_NC_006958_1_prot_WP_011014123_1_1070
   Rhea 11960, 11963; KEGG R04475; MetaNetX MNXR104301

18. Acetylornithine transaminase, EC 2.6.1.11
   2-Oxoglutarate + N2-Acetyl-L-ornithine <-> L-Glutamate + N-Acetyl-L-glutamate 5-semialdehyde  (cytosol)
   Genes: lcl_NC_006958_1_prot_WP_011014334_1_1358 or lcl_NC_006958_1_prot_WP_011015122_1_2318
   Rhea 18052, 18050; KEGG R02283; MetaNetX MNXR95388

19. Glutamine synthetase, EC 6.3.1.2
   L-Glutamate + ATP + Ammonium -> H+ + ADP + L-Glutamine + Phosphate  (cytosol)
   Genes: lcl_NC_006958_1_prot_WP_003856962_1_2117 and lcl_NC_006958_1_prot_WP_011014960_1_2105
   Rhea 16170, 16172; KEGG R00253; MetaNetX MNXR100024

20. Glutamate synthase (NADPH), EC 1.4.1.13
   2-Oxoglutarate + L-Glutamine + H+ + NADPH -> 2 L-Glutamate + NADP+  (cytosol)
   Genes: lcl_NC_006958_1_prot_WP_011013686_1_471 or (lcl_NC_006958_1_prot_WP_011013453_1_183 and lcl_NC_006958_1_prot_WP_011013454_1_184)
   Rhea 15503, 15504; KEGG R00114; MetaNetX MNXR100291

21. Phosphoserine transaminase, EC 2.6.1.52
   L-Glutamate + 3-Phosphohydroxypyruvate -> 2-Oxoglutarate + O-Phospho-L-serine  (cytosol)
   Genes: lcl_NC_006958_1_prot_WP_011013913_1_805
   Rhea 14330, 14331; KEGG R04173; MetaNetX MNXR103225

22. 4-aminobutyrate transaminase, EC 2.6.1.19
   2-Oxoglutarate + 4-Aminobutanoate -> L-Glutamate + Succinic semialdehyde  (cytosol)
   Genes: lcl_NC_006958_1_prot_WP_011013682_1_467 or lcl_NC_006958_1_prot_WP_011015122_1_2318
   Rhea 23354, 23353; KEGG R01648; MetaNetX MNXR95186

23. Succinate-semialdehyde dehydrogenase (NAD), EC 1.2.1.16, 1.2.1.24
   NAD+ + Succinic semialdehyde + H2O -> NADH + 2 H+ + Succinate  (cytosol)
   Genes: lcl_NC_006958_1_prot_WP_011013348_1_51 or lcl_NC_006958_1_prot_WP_011015326_1_2588
   Rhea 13220, 13219; KEGG R00713; MetaNetX MNXR104540

24. Fumarate reductase / succinate dehydrogenase (irreversible) (periplasmic, membrane potential dissipating)
   Menaquinone 8 [cytosol] + 2 H+ [periplasm] + Succinate [cytosol] -> Menaquinol 8 [cytosol] + Fumarate [cytosol] + 2 H+ [cytosol]
   Genes: lcl_NC_006958_1_prot_WP_003855465_1_361 and lcl_NC_006958_1_prot_WP_011013606_1_362 and lcl_NC_006958_1_prot_WP_011013607_1_363
   MetaNetX MNXR99638

25. Fumarase, EC 4.2.1.2
   H2O + Fumarate <-> L-Malate  (cytosol)
   Genes: lcl_NC_006958_1_prot_WP_003856814_1_978
   Rhea 12463, 12462; KEGG R01082; MetaNetX MNXR99705

26. Malate dehydrogenase (menaquinone 8 as acceptor)
   Menaquinone 8 + L-Malate -> Menaquinol 8 + Oxaloacetate  (cytosol)
   Genes: lcl_NC_006958_1_prot_WP_011014814_1_1899
   Rhea 29087, 29088; MetaNetX MNXR101441

27. Nitrate reductase (Menaquinol-8)
   Menaquinol 8 [cytosol] + 2 H+ [cytosol] + Nitrate [cytosol] -> Menaquinone 8 [cytosol] + 2 H+ [extracellular space] + Nitrite [cytosol] + H2O [cytosol]
   Genes: lcl_NC_006958_1_prot_WP_003854891_1_1150 and lcl_NC_006958_1_prot_WP_011014185_1_1151 and lcl_NC_006958_1_prot_WP_011014186_1_1152 and lcl_NC_006958_1_prot_WP_011014187_1_1153
   Rhea 29140, 29141; MetaNetX MNXR101988

28. D-lactate dehydrogenase
   D-Lactate + Menaquinone 8 -> Pyruvate + Menaquinol 8  (cytosol)
   Genes: lcl_NC_006958_1_prot_WP_011013960_1_876
   Rhea 29079, 29080; MetaNetX MNXR101039

29. D-lactate dehydrogenase, EC 1.1.1.28
   NAD+ + D-Lactate <-> NADH + Pyruvate + H+  (cytosol)
   Genes: lcl_NC_006958_1_prot_WP_011013960_1_876
   Rhea 16370, 16372; KEGG R00704; MetaNetX MNXR101037

30. L-lactate dehydrogenase, EC 1.1.1.27
   NADH + Pyruvate + H+ -> L-Lactate + NAD+  (cytosol)
   Genes: lcl_NC_006958_1_prot_WP_011015483_1_2780
   Rhea 23444, 23446; KEGG R00703; MetaNetX MNXR101040

31. Pyruvate carboxylase, EC 6.4.1.1
   Pyruvate + ATP + Bicarbonate -> Phosphate + Oxaloacetate + H+ + ADP  (cytosol)
   Genes: lcl_NC_006958_1_prot_WP_011013816_1_666 or lcl_NC_006958_1_prot_WP_011014744_1_1804
   Rhea 20846, 20847; KEGG R00344; MetaNetX MNXR102391

32. Phosphoenolpyruvate carboxykinase, EC 4.1.1.49
   ATP + Oxaloacetate -> Phosphoenolpyruvate + CO2 + ADP  (cytosol)
   Genes: lcl_NC_006958_1_prot_WP_011015446_1_2735
   Rhea 18618, 18619; KEGG R00341; MetaNetX MNXR103099

33. D-fructose transport via PEP:Pyr PTS (periplasm)
   Phosphoenolpyruvate [cytosol] + D-Fructose [periplasm] -> Pyruvate [cytosol] + D-Fructose 1-phosphate [cytosol]
   Genes: lcl_NC_006958_1_prot_WP_011014766_1_1835
   MetaNetX MNXR99661

34. Pyruvate dehydrogenase, EC 1.2.1.51, 1.8.1.4, 1.2.4.1, 1.2.1.-, 2.3.1.12
   Pyruvate + NAD+ + CoA -> NADH + Acetyl-CoA + CO2  (cytosol)
   Genes: lcl_NC_006958_1_prot_WP_042383473_1_2879 or (lcl_NC_006958_1_prot_WP_011014958_1_2098 and lcl_NC_006958_1_prot_WP_011014985_1_2132) or (lcl_NC_006958_1_prot_WP_011013602_1_357 and lcl_NC_006958_1_prot_WP_011014958_1_2098 and lcl_NC_006958_1_prot_WP_011014985_1_2132)
   Rhea 28042, 28043; KEGG R00209; MetaNetX MNXR102425

35. Phosphotransacetylase, EC 2.3.1.8
   Acetyl-CoA + Phosphate <-> CoA + Acetyl phosphate  (cytosol)
   Genes: lcl_NC_006958_1_prot_WP_011015350_1_2628
   Rhea 19523, 19524; KEGG R00230; MetaNetX MNXR103319

36. Acetate kinase, EC 2.7.2.15, 2.7.2.1
   ATP + Acetate <-> ADP + Acetyl phosphate  (cytosol)
   Genes: lcl_NC_006958_1_prot_WP_003853648_1_2634 or lcl_NC_006958_1_prot_WP_003862874_1_2627
   Rhea 11354, 11355; KEGG R00315; MetaNetX MNXR95269

37. Serine O-acetyltransferase, EC 2.3.1.30
   L-Serine + Acetyl-CoA <-> O-Acetyl-L-serine + CoA  (cytosol)
   Genes: lcl_NC_006958_1_prot_WP_006286028_1_2442
   Rhea 24563, 24561; KEGG R00586; MetaNetX MNXR104275

38. Cysteine synthase  Thiosulfate, EC 4.2.99.8, 2.5.1.47, 2.5.1.49
   Thiosulfate + Reduced thioredoxin + O-Acetyl-L-serine <-> Oxidized thioredoxin + L-Cysteine + Acetate + H+ + Sulfite  (cytosol)
   Genes: lcl_NC_006958_1_prot_WP_011265967_1_2441
   KEGG R04859; MetaNetX MNXR95636

39. Succinyl-CoA:acetate CoA transferase, EC 2.8.3.18
   Acetate + Succinyl-CoA <-> Acetyl-CoA + Succinate  (cytosol)
   Genes: lcl_NC_006958_1_prot_WP_011015219_1_2448
   Rhea 35714, 35711; KEGG R10343; MetaNetX MNXR104636

40. Propanoyl-CoA: succinate CoA-transferase, EC 2.8.3.1
   Propanoyl-CoA + Succinate -> Propionate (n-C3:0) + Succinyl-CoA  (cytosol)
   Genes: lcl_NC_006958_1_prot_WP_011015219_1_2448
   MetaNetX MNXR103103

41. Methylmalonyl-CoA mutase, EC 5.4.99.2
   Succinyl-CoA -> (R)-Methylmalonyl-CoA  (cytosol)
   Genes: lcl_NC_006958_1_prot_WP_011014427_1_1488 and lcl_NC_006958_1_prot_WP_011014428_1_1489
   Rhea 22891, 22890; KEGG R00833; MetaNetX MNXR101661

42. Methylmalonyl-CoA epimerase, EC 5.1.99.1
   (R)-Methylmalonyl-CoA <-> (S)-Methylmalonyl-CoA  (cytosol)
   Genes: lcl_NC_006958_1_prot_WP_011014207_1_1181
   Rhea 20556, 20553; KEGG R02765; MetaNetX MNXR101657

43. Succinyl-coA reductase (NADPH), EC 1.2.1.76
   H+ + Succinyl-CoA + NADPH <-> CoA + NADP+ + Succinic semialdehyde  (cytosol)
   Genes: lcl_NC_006958_1_prot_WP_011013348_1_51
   Rhea 26453, 26452; KEGG R09280; MetaNetX MNXR104542

44. Succinate-semialdehyde dehydrogenase (NADP), EC 1.2.1.79, 1.2.1.16
   H2O + NADP+ + Succinic semialdehyde -> Succinate + 2 H+ + NADPH  (cytosol)
   Genes: lcl_NC_006958_1_prot_WP_011013348_1_51 or lcl_NC_006958_1_prot_WP_011013720_1_527 or lcl_NC_006958_1_prot_WP_011015326_1_2588
   Rhea 13214, 13213; KEGG R00714; MetaNetX MNXR104541

45. Succinyl-CoA synthetase (ADP-forming), EC 6.2.1.5
   ATP + CoA + Succinate <-> Succinyl-CoA + ADP + Phosphate  (cytosol)
   Genes: lcl_NC_006958_1_prot_WP_003863158_1_2444 and lcl_NC_006958_1_prot_WP_011265968_1_2445
   Rhea 17663, 17662; KEGG R00405; MetaNetX MNXR104635

46. Cysteine synthase, EC 2.5.1.47, 2.5.1.65
   Hydrogen sulfide + O-Acetyl-L-serine -> L-Cysteine + Acetate + H+  (cytosol)
   Genes: lcl_NC_006958_1_prot_WP_011265967_1_2441
   Rhea 14832, 14829; KEGG R00897; MetaNetX MNXR97007

47. Cysteine synthase, EC 2.5.1.47, 2.5.1.65
   Hydrogen sulfide + O-Acetyl-L-serine -> L-Cysteine + Acetate + H+  (cytosol)
   Genes: lcl_NC_006958_1_prot_WP_011265967_1_2441
   Rhea 14832, 14829; KEGG R00897; MetaNetX MNXR97007

48. O-acetyl-L-serine sulfhydrylase, EC 2.5.1.47
   O-Acetyl-L-serine + Thiosulfate -> S-Sulfo-L-cysteine + Acetate  (cytosol)
   Genes: lcl_NC_006958_1_prot_WP_011265967_1_2441
   Rhea 30891, 30894; KEGG R03132; MetaNetX MNXR95415

49. Pyruvate dehydrogenase (lipoamide), EC 1.2.4.1
   Pyruvate + Lipoamide + H+ -> CO2 + S-Acetyldihydrolipoamide  (cytosol)
   Genes: lcl_NC_006958_1_prot_WP_011013602_1_357
   MetaNetX MNXR102427

50. Phosphoenolpyruvate carboxylase, EC 4.1.1.31
   H2O + CO2 + Phosphoenolpyruvate -> Oxaloacetate + H+ + Phosphate  (cytosol)
   Genes: lcl_NC_006958_1_prot_WP_011014465_1_1540
   Rhea 23075, 23074; KEGG R00345; MetaNetX MNXR103096

51. Pyruvate kinase, EC 2.7.1.40
   Phosphoenolpyruvate + ADP + H+ -> ATP + Pyruvate  (cytosol)
   Genes: lcl_NC_006958_1_prot_WP_011014873_1_1981 or lcl_NC_006958_1_prot_WP_011015482_1_2779
   Rhea 18159, 18157; KEGG R00200; MetaNetX MNXR103371

52. Nitrite Reductase (NADH), EC 1.7.1.15, 1.7.1.4
   3 NADH + Nitrite + 5 H+ -> Ammonium + 2 H2O + 3 NAD+  (cytosol)
   Genes: lcl_NC_006958_1_prot_WP_011015405_1_2689
   Rhea 24631, 24630; KEGG R00787; MetaNetX MNXR102062

53. Nitrite reductase (NADH)
   3 NADH + Nitrite + 4 H+ -> H2O + 3 NAD+ + Ammonium hydroxide  (cytosol)
   Genes: lcl_NC_006958_1_prot_WP_011015405_1_2689
   MetaNetX MNXR102068

54. Nitrite reductase (NADPH), EC 1.7.1.4
   4 H+ + Nitrite + 3 NADPH -> 3 NADP+ + H2O + Ammonium hydroxide  (cytosol)
   Genes: lcl_NC_006958_1_prot_WP_011015405_1_2689
   MetaNetX MNXR102069

55. Isocitrate dehydrogenase (NADP), EC 1.1.1.42
   Isocitrate + NADP+ <-> 2-Oxoglutarate + NADPH + CO2  (cytosol)
   Genes: lcl_NC_006958_1_prot_WP_011013800_1_641
   Rhea 19629, 19630; KEGG R00267; MetaNetX MNXR100781

56. Phosphoserine phosphatase (L-serine), EC 3.1.3.3
   O-Phospho-L-serine + H2O -> L-Serine + Phosphate  (cytosol)
   Genes: lcl_NC_006958_1_prot_WP_003855543_1_403 or lcl_NC_006958_1_prot_WP_003856097_1_1504 or lcl_NC_006958_1_prot_WP_003860289_1_2402
   Rhea 21209, 21211; KEGG R00582; MetaNetX MNXR103260

57. Glycine hydroxymethyltransferase, reversible, EC 2.1.2.1
   5,6,7,8-Tetrahydrofolate + L-Serine <-> 5,10-Methylenetetrahydrofolate + Glycine + H2O  (cytosol)
   Genes: lcl_NC_006958_1_prot_WP_003856790_1_966
   Rhea 15481, 15482; KEGG R00945; MetaNetX MNXR100142

58. Methylenetetrahydrofolate dehydrogenase (NADP), EC 1.5.1.5
   5,10-Methylenetetrahydrofolate + NADP+ <-> 5,10-Methenyltetrahydrofolate + NADPH  (cytosol)
   Genes: lcl_NC_006958_1_prot_WP_003860764_1_626
   Rhea 22815, 22812; KEGG R01220; MetaNetX MNXR101749

59. Methenyltetrahydrofolate cyclohydrolase, EC 1.5.1.15, 3.5.4.9
   H2O + 5,10-Methenyltetrahydrofolate <-> H+ + 10-Formyltetrahydrofolate  (cytosol)
   Genes: lcl_NC_006958_1_prot_WP_003860764_1_626
   Rhea 23702, 23703; KEGG R01655; MetaNetX MNXR101748

60. Methylenetetrahydrofolate dehydrogenase  NAD, EC 1.5.1.15
   5,10-Methylenetetrahydrofolate + NAD+ -> NADH + 5,10-Methenyltetrahydrofolate  (cytosol)
   Genes: lcl_NC_006958_1_prot_WP_003860764_1_626 or lcl_NC_006958_1_prot_WP_011013562_1_317
   Rhea 22892, 22894; KEGG R01218; MetaNetX MNXR101750

61. 5,10-methylenetetrahydrofolate reductase (NADH), EC 1.5.1.20
   NADH + 5,10-Methylenetetrahydrofolate + 2 H+ -> 5-Methyltetrahydrofolate + NAD+  (cytosol)
   Genes: lcl_NC_006958_1_prot_WP_011014930_1_2064
   Rhea 19821, 19824; KEGG R07168; MetaNetX MNXR101751

62. 5,10-methylenetetrahydrofolate reductase (NADH), EC 1.5.1.20
   NADH + 5,10-Methylenetetrahydrofolate + 2 H+ -> 5-Methyltetrahydrofolate + NAD+  (cytosol)
   Genes: lcl_NC_006958_1_prot_WP_011014930_1_2064
   Rhea 19821, 19824; KEGG R07168; MetaNetX MNXR101751

63. 5 10 methylenetetrahydrofolatereductase  NADPH, EC 1.5.1.20
   2 H+ + 5,10-Methylenetetrahydrofolate + NADPH -> NADP+ + 5-Methyltetrahydrofolate  (cytosol)
   Genes: lcl_NC_006958_1_prot_WP_011014930_1_2064
   Rhea 19817, 19818; KEGG R01224; MetaNetX MNXR101752

64. 4-Aminobutyraldehyde:NAD+ oxidoreductase, EC 1.2.1.3, 1.2.1.-
   4-Aminobutanal + H2O + NADP+ -> 2 H+ + 4-Aminobutanoate + NADPH  (cytosol)
   Genes: lcl_NC_006958_1_prot_WP_011015386_1_2669
   Rhea 30803, 30804; KEGG R01986; MetaNetX MNXR94991

65. 4 hydroxybenzoate NADPHoxygen oxidoreductase  3 hydroxylating, EC 1.14.13.33, 1.14.13.2
   4-Hydroxybenzoate + H+ + O2 + NADPH -> 3,4-Dihydroxybenzoate + H2O + NADP+  (cytosol)
   Genes: lcl_NC_006958_1_prot_WP_011265680_1_1044
   Rhea 19480, 19479; KEGG R01298; MetaNetX MNXR95009

66. Protocatechuate 3 4 dioxygenase, EC 1.13.11.3
   3,4-Dihydroxybenzoate + O2 -> Cis,cis-Butadiene-1,2,4-tricarboxylate + 2 H+  (cytosol)
   Genes: lcl_NC_006958_1_prot_WP_003859237_1_2281 and lcl_NC_006958_1_prot_WP_004567634_1_2280
   Rhea 10087, 10085; KEGG R01631; MetaNetX MNXR102399

67. 3 carboxy cis cis muconate cycloisomerase, EC 5.5.1.2
   Cis,cis-Butadiene-1,2,4-tricarboxylate + H+ -> 4-Carboxymuconolactone  (cytosol)
   Genes: lcl_NC_006958_1_prot_WP_080558834_1_1942

68. 4-CARBOXYMUCONOLACTONE-DECARBOXYLASE-RXN, EC 4.1.1.44
   4-Carboxymuconolactone + H+ -> 5-Oxo-4,5-dihydrofuran-2-acetate + CO2  (cytosol)
   Genes: lcl_NC_006958_1_prot_WP_003859243_1_2278

69. Mucolactone isomerase, EC 5.3.3.4
   Mucolactone <-> 5-Oxo-4,5-dihydrofuran-2-acetate  (cytosol)
   Genes: lcl_NC_006958_1_prot_WP_003859234_1_2283
   Rhea 31126, 31125; KEGG R04260; MetaNetX MNXR101766

70. 3-oxoadipate enol-lactone hydrolase, EC 3.1.1.24
   5-Oxo-4,5-dihydrofuran-2-acetate + H2O -> 3-Oxoadipate + H+  (cytosol)
   Genes: lcl_NC_006958_1_prot_WP_011015088_1_2276
   Rhea 10186, 10187; KEGG R02991; MetaNetX MNXR102247

71. Aminobutyraldehyde dehydrogenase, EC 1.2.1.3, 1.2.1.-, 1.2.1.19
   4-Aminobutanal + H2O + NAD+ -> 4-Aminobutanoate + NADH + 2 H+  (cytosol)
   Genes: lcl_NC_006958_1_prot_WP_011013661_1_441 or lcl_NC_006958_1_prot_WP_011013720_1_527 or lcl_NC_006958_1_prot_WP_011015295_1_2545
   Rhea 19105, 19106; KEGG R02549; MetaNetX MNXR95191

72. Oxoglutarate dehydrogenase (dihydrolipoamide S-succinyltransferase), EC 2.3.1.61
   S Succinyldihydrolipoamide + CoA -> Dihydrolipoamide + Succinyl-CoA  (cytosol)
   Genes: lcl_NC_006958_1_prot_WP_011014958_1_2098
   MetaNetX MNXR95656

73. Pyruvate dehydrogenase (dihydrolipoamide dehydrogenase) reversible, EC 1.8.1.4, 1.8.1.-
   NAD+ + Dihydrolipoamide -> NADH + Lipoamide + H+  (cytosol)
   Genes: lcl_NC_006958_1_prot_WP_011013602_1_357 or lcl_NC_006958_1_prot_WP_011013815_1_665
   Rhea 33062, 33059; KEGG R01698; MetaNetX MNXR100066

74. Alcohol dehydrogenase (glycerol), EC 1.1.1.72, 1.1.1.21
   NADH + D-Glyceraldehyde + H+ <-> NAD+ + Glycerol  (cytosol)
   Genes: lcl_NC_006958_1_prot_WP_011015597_1_2920
   Rhea 30030, 30029; KEGG R01036; MetaNetX MNXR95709

75. Alcohol dehydrogenase (butanol), EC 1.1.1.-
   Butanol + NAD+ <-> NADH + H+ + Butanal  (cytosol)
   Genes: lcl_NC_006958_1_prot_WP_011015597_1_2920
   Rhea 33199, 33200; KEGG R03544; MetaNetX MNXR95728

76. Aldehyde dehydrogenase (butanal, NAD)
   H2O + NAD+ + Butanal -> NADH + 2 H+ + Butyrate (n-C4:0)  (cytosol)
   Genes: lcl_NC_006958_1_prot_WP_011013720_1_527 or lcl_NC_006958_1_prot_WP_011015295_1_2545
   MetaNetX MNXR95755

77. Aldehyde dehydrogenase  formaldehyde  NAD, EC 1.2.1.46
   NAD+ + H2O + Formaldehyde -> NADH + 2 H+ + Formate  (cytosol)
   Genes: lcl_NC_006958_1_prot_WP_003863269_1_315 or lcl_NC_006958_1_prot_WP_011013571_1_326 or lcl_NC_006958_1_prot_WP_011013720_1_527 or lcl_NC_006958_1_prot_WP_011015295_1_2545
   Rhea 16428, 16427; KEGG R00604; MetaNetX MNXR95732

78. Aminoacetaldehyde oxidation
   NAD+ + H2O + Aminoacetaldehyde -> NADH + 2 H+ + Glycine  (cytosol)
   Genes: lcl_NC_006958_1_prot_WP_011015386_1_2669
   MetaNetX MNXR95752

79. Aldehyde dehydrogenase  aminoacetaldehyde  NAD
   Aminoacetaldehyde + NAD+ + H2O -> NADH + H+ + Glycine  (cytosol)
   Genes: lcl_NC_006958_1_prot_WP_011013720_1_527 or lcl_NC_006958_1_prot_WP_011015295_1_2545
   MetaNetX MNXR95752

80. Aldehyde dehydrogenase  hexanal  NAD, EC 1.2.1.5, 1.2.1.36, 1.2.1.3, 1.2.1.48
   NAD+ + H2O + Hexanal -> NADH + 2 H+ + Hexanoate (n-C6:0)  (cytosol)
   Genes: lcl_NC_006958_1_prot_WP_011013720_1_527 or lcl_NC_006958_1_prot_WP_011015295_1_2545
   MetaNetX MNXR95758

81. Aldose reductase (acetol)
   Acetol + H+ + NADPH -> (S)-Propane-1,2-diol + NADP+  (cytosol)
   Genes: lcl_NC_006958_1_prot_WP_011015597_1_2920
   MetaNetX MNXR95789

82. Acylphosphatase (C12:0)
   Dodecanoly-phosphate (n-C12:0) + H2O -> Phosphate + Dodecanoate (n-C12:0) + 2 H+  (cytosol)
   Genes: lcl_NC_006958_1_prot_WP_003856367_1_1960
   MetaNetX MNXR95876

83. Acylphosphatase (C14:0)
   H2O + Tetradecanoyl-phosphate (n-C14:0) -> 2 H+ + Tetradecanoate (n-C14:0) + Phosphate  (cytosol)
   Genes: lcl_NC_006958_1_prot_WP_003856367_1_1960
   MetaNetX MNXR95877

84. Acylphosphatase (C14:1)
   H2O + Tetradecanoyl-phosphate (n-C14:1) -> 2 H+ + Tetradecenoate (n-C14:1) + Phosphate  (cytosol)
   Genes: lcl_NC_006958_1_prot_WP_003856367_1_1960
   MetaNetX MNXR95878